EC 1.97.1.2: pyrogallol hydroxytransferase

Other names: pyrogallol hydroxyltransferase; Transhydroxylase
Class: Oxidoreductases (EC 1.-.-.-) > Other oxidoreductases (EC 1.97.-.-) > Other oxidoreductases (EC 1.97.1.-)
Reaction catalysed:
- 1,2,3,5-tetrahydroxybenzene + 1,2,3-trihydroxybenzene = 1,2,3,5-tetrahydroxybenzene + 1,3,5-trihydroxybenzene
Rhea reactions: 1,2,3,5-tetrahydroxybenzene + 1,2,3-trihydroxybenzene = 1,2,3,5-tetrahydroxybenzene + 1,3,5-trihydroxybenzene (RHEA:21000)
Comments:
- 1,2,3,5-Tetrahydroxybenzene acts as a cosubstrate for the conversion of pyrogallol into phloroglucinol, and for a number of similar isomerizations.
- The enzyme is provisionally listed here, but might be considered as the basis for a new class in the transferases, analogous to the aminotransferases.
Cofactors recorded on its proteins: Mo-bis(molybdopterin guanine dinucleotide) (1), [4Fe-4S] cluster (1)

Swiss-Prot proteins (2 in 1 organisms):
- Pelobacter acidigallici: athL (P80563), bthL (P80564)
